Ligand: IL12B
Organism: Homo sapiens
Protein name: Interleukin-12 subunit beta

Receptors in cell-cell communication lists:
1. IL12RB1 (Interleukin-12 receptor subunit beta-1): listed by Baccin 2019 (via LIANA), CellCall (via LIANA), CellTalkDB, ConnectomeDB2025, Guide to Pharmacology (via LIANA), HPMR (via LIANA), LRdb, NicheNet v1, NicheNet v2, OmniPath ligrecextra, Pavlicev 2017, Qiao 2014, Ramilowski 2015, connectomeDB2020, iTALK; secreted ligand; literature supported; stimulation; cytokine; PMID 7843232, 7527811, 29287995, 11086056, 7911493, 33606986, 8943050, 38287195
2. IL12RB2 (Interleukin-12 receptor subunit beta-2): listed by Baccin 2019 (via LIANA), CellCall (via LIANA), CellTalkDB, ConnectomeDB2025, Guide to Pharmacology (via LIANA), HPMR (via LIANA), LRdb, NicheNet v1, NicheNet v2, OmniPath ligrecextra, Pavlicev 2017, Qiao 2014, Ramilowski 2015, connectomeDB2020, iTALK; secreted ligand; literature supported; stimulation; cytokine; PMID 11086056, 11940489, 9498755, 8943050
3. IL23R (Interleukin-23 receptor): listed by Baccin 2019 (via LIANA), CellCall (via LIANA), CellTalkDB, Guide to Pharmacology (via LIANA), LRdb, NicheNet v1, NicheNet v2, OmniPath ligrecextra, Qiao 2014, Ramilowski 2015, connectomeDB2020, iTALK; secreted ligand; literature supported; predicted; stimulation; cytokine; PMID 17587057, 33606986, 29287995, 12023369, 38287195
4. BOC (Brother of CDO): listed by Cellinker (via LIANA), LIANA consensus, NicheNet v2
5. IL12RB1+IL12RB2: listed by Cellinker (via LIANA)
6. VDR (Vitamin D3 receptor): listed by NicheNet v1; predicted